Epicardial-Myocardial Signaling Directing Coronary Vasculogenesis.
Epicardial-Myocardial Signaling Directing Coronary Vasculogenesis. Harold E. Olivey, et al. Circ Res. ;106(5):818-832. PMC2843003, F3

Shown above is a schematic of the cross talk between the epicardium (blue) and myocardium (red) during the early stages of coronary development. An FGF-Shh-VEGF/Ang2 dependent pathway is important for the generation of coronary endothelial progenitors (right), while β-catenin, PDGF, TGFβ, and Thymosin β4 are important for the development of coronary vascular smooth muscle (left).

Automatic matches of the figure's words to Homo sapiens gene names (unchecked): CTNNB1, FGFR1, WNT9B, SHH, SMO, GLI2, GATA4
